aralkylamine N-acetyltransferase (EC 2.3.1.87): catalytic mechanism

Aralkylamine N-acetyltransferase (AANAT) catalyses the conversion of serotonin to N-acetylserotonin, the precursor to the circadian neurohormone melatonin, important in coordinating daily and seasonal rhythms with light levels in the surrounding environment. Levels of AANAT (and levels of melatonin) are controlled by the proteolysis of AANAT.
Reference protein: Serotonin N-acetyltransferase, AANAT (Q29495) of Ovis aries (Sheep)
Reaction: serotonin(1+) (CHEBI:350546) + acetyl-CoA(4-) (CHEBI:57288) => coenzyme A(4-) (CHEBI:57287) + N-acetylserotonin (CHEBI:17697) + hydron (CHEBI:15378)

Catalytic residues:
- Ser97 (Ser97 in PDB 1b6b chain A, CATH 3.40.630.30): activator, electrostatic stabiliser, hydrogen bond acceptor, hydrogen bond donor
- Tyr168 (Tyr168 in PDB 1b6b chain A, CATH 3.40.630.30): electrostatic stabiliser, hydrogen bond acceptor, hydrogen bond donor, proton acceptor, proton donor
- Leu111 (Leu111 in PDB 1b6b chain A, CATH 3.40.630.30), main-C: hydrogen bond acceptor, steric role
- His122 (His122 in PDB 1b6b chain A, CATH 3.40.630.30): hydrogen bond acceptor, hydrogen bond donor, proton acceptor, proton donor
- Leu124 (Leu124 in PDB 1b6b chain A, CATH 3.40.630.30), main-N: electrostatic stabiliser, hydrogen bond donor

Mechanism proposal 1 (rating 3 of 3): His122 initiates the reaction by deprotonating the indol substrate, which adds to the carbonyl carbon of acyl-CoA. The CoA is eliminated and reprotonated from Tyr168, which returns to its native state by deprotonating the product secondary amine. It remains uncertain whether Tyr168 or His120 acts as the proton donor to the coenzyme-A anion, although crystallographic data would suggest His120 to be situated too far from the acyl-CoA binding site to be directly involved. The structural element Loop1 appears to undergo significant changes in organisation during substrate binding. Pro64, which is positioned within this flexible region, has been shown to be crucial for efficient substrate recognition.
Step 1. His122 deprotonates the amine of 3-(2-aminoethyl)-indol-5-ol, which initiates a nucleophilic attack on the carbonyl carbon of acyl-CoA in an addition reaction
Step 2. The oxyanion collapses, eliminating CoA, which deprotonated Tyr168
Step 3. Tyr168 deprotonates the secondary amine of the product.
Step 4. Water deprotonates His122 in an inferred return step.
Chemical components: bimolecular nucleophilic addition, intermediate terminated, inferred reaction step, overall product formed, native state of enzyme regenerated, unimolecular elimination by the conjugate base, intermediate collapse, overall reactant used, intermediate formation, proton transfer
References: Melatonin biosynthesis: the structure of serotonin N-acetyltransferase at 2.5 A resolution suggests a catalytic mechanism. (PMID:10024876); Investigation of the Roles of Catalytic Residues in SerotoninN-Acetyltransferase (PMID:11884405); doi:10.1016/s1074-5521(01)00020-5; Arylalkylamine N-acetyltransferase: "the Timezyme". (PMID:17164235)
